MNXR107117: tauropine:NAD+ oxidoreductase (taurine-forming)

Reaction: NADH (MNXM10) + H(+) (MNXM1) + pyruvate (MNXM23) + taurine (MNXM282) = tauropine (MNXM4112) + NAD(+) (MNXM8) + H2O (WATER)
Mass and charge balanced.
Compounds:
- NADH (MNXM10; chebi:57945), C21H27N7O14P2, charge -2, SMILES NC(=O)C1=CN([C@@H]2O[C@H](COP(=O)([O-])OP(=O)([O-])OC[C@H]3O[C@@H](N4C=NC5=C4N=CN=C5N)[C@H](O)[C@@H]3O)[C@@H](O)[C@H]2O)C=CC1
- H(+) (MNXM1; mnx:PROTON), H, charge 1, SMILES [H+]
- pyruvate (MNXM23; chebi:15361), C3H3O3, charge -1, SMILES CC(=O)C(=O)[O-]
- taurine (MNXM282; chebi:507393), C2H7NO3S, charge 0, SMILES [NH3+]CCS(=O)(=O)[O-]
- tauropine (MNXM4112; chebi:57779), C5H10NO5S, charge -1, SMILES C[C@@H]([NH2+]CCS(=O)(=O)[O-])C(=O)[O-]
- NAD(+) (MNXM8; chebi:57540), C21H26N7O14P2, charge -1, SMILES NC(=O)C1=CC=C[N+]([C@@H]2O[C@H](COP(=O)([O-])OP(=O)([O-])OC[C@H]3O[C@@H](N4C=NC5=C4N=CN=C5N)[C@H](O)[C@@H]3O)[C@@H](O)[C@H]2O)=C1
- H2O (WATER; mnx:WATER), H2O, charge 0, SMILES [H]O[H]
EC numbers: 1.5.1.23 (tauropine dehydrogenase)

The same reaction in each source database:
- KEGG R01683 (tauropine:NAD+ oxidoreductase (taurine-forming)): Tauropine + NAD+ + H2O <=> Taurine + Pyruvate + NADH + H+
- MetaCyc TAUROPINE-DEHYDROGENASE-RXN: H2O + NAD+ + tauropine <= H+ + NADH + pyruvate + taurine
- Rhea 12580: tauropine + NAD(+) + H2O = taurine + pyruvate + NADH + H(+)
- ModelSEED rxn01232 (tauropine:NAD+ oxidoreductase (taurine-forming); 2-N-(D-1-carboxyethyl)taurine:NAD+ oxidoreductase (taurine-forming); N2-(D-1-carboxyethyl)taurine:NAD+ oxidoreductase (taurine-forming); R01683; tauropine dehydrogenase): H2O + NAD + Tauropine = NADH + Pyruvate + H+ + Taurine
